Undecaprenyl-phosphate alpha-N-acetylglucosaminyl 1-phosphate transferase (wecA, b3784, UniProt P0AC78); also called UDP-GlcNAc:undecaprenyl-phosphate GlcNAc-1-phosphate transferase, Undecaprenyl-phosphate GlcNAc-1-phosphate transferase

Organism: Escherichia coli K-12 MG1655
EC: 2.7.8.33
Location: Cell inner membrane; Multi-pass membrane protein
General function: Involved in magnesium ion binding
Specific function: Catalyzes the transfer of the GlcNAc-1-phosphate moiety from UDP-GlcNAc onto the carrier lipid undecaprenyl phosphate (C55-P), yielding GlcNAc-pyrophosphoryl-undecaprenyl (GlcNAc-PP- C55). It is the first lipid-linked intermediate involved in enterobacterial common antigen (ECA) synthesis and an acceptor for the addition of subsequent sugars to complete the biosynthesis of O-antigen. The apparent affinity of WecA for the polyisoprenyl phosphate substrates increases with the polyisoprenyl chain length. WecA is unable to utilize dolichyl phosphate (Dol-P)

Pathways
Secondary Metabolites: enterobacterial common antigen biosynthesis (PW000959); Secondary Metabolites: enterobacterial common antigen biosynthesis 2 (PW002045); Secondary Metabolites: enterobacterial common antigen biosynthesis 3 (PW002046)

Metabolites
Di-trans,poly-cis-undecaprenyl phosphate; N-Acetyl-D-glucosaminyldiphospho-di-trans,octa-cis-undecaprenol; N-acetyl-α-D-glucosaminyl-diphospho-ditrans,octacis-undecaprenol; Undecaprenyl phosphate; Undecaprenyl-N-acetyl-alpha-D-glucosaminyl-pyrophosphate; Uridine 5'-monophosphate; Uridine diphosphate-N-acetylglucosamine

Gene Ontology
Component: cell part; cell wall; external encapsulating structure; Gram-negative-bacterium-type cell wall; integral to membrane; intrinsic to membrane; membrane part; peptidoglycan-based cell wall
Function: binding; catalytic activity; cation binding; ion binding; magnesium ion binding; manganese ion binding; metal ion binding; phospho-N-acetylmuramoyl-pentapeptide-transferase activity; phosphotransferase activity, for other substituted phosphate groups; transferase activity; transferase activity, transferring phosphorus-containing groups; transition metal ion binding
Process: lipid biosynthetic process; lipid metabolic process; lipopolysaccharide biosynthetic process; metabolic process; primary metabolic process

References
PMID 10629198, PMID 11700352, PMID 11832520, PMID 11024259, PMID 9278503, PMID 15919996, PMID 1379743, PMID 16738553, PMID 17237164, PMID 1730666, PMID 1722555, PMID 9134438